Thermodynamics of the reactions of maltose phosphorylase (EC 2.4.1.8), NIST TECRDB

maltose(aq) + orthophosphate(aq) = D-glucose(aq) + D-glucose 1-phosphate(aq)
  Doudoroff M.; in "Biochemist's Handbook"; C. Long ed.; D. Van Nostrand Co. Princeton New Jersey (1961) pp. 477-478.
  - K' 0.23, T 310.15 K, pH 7, rating D
maltose(aq) + orthophosphate(aq) = D-glucose(aq) + D-glucose 1-phosphate(aq)
  Fitting C.; Doudoroff M.; J. Biol. Chem.; 199 153 (1952). Method: chromatography. Buffer: Tris + HCl.
  - K' 0.23, T 310.15 K, pH 7, rating C